YES1 (v-yes-1 Yamaguchi sarcoma viral oncogene homolog 1)
Signalling relations curated in SPIKE. Organism: Homo sapiens.

Member of: Src kinases (family)
Upstream: MIR145 inhibits (-) YES1 by mrna stability [Gregersen 2010, PMID 20098684]
Downstream: YES1 inhibits (-) CTNND1. Extracted automatically from Kegg XML filespath:hsa04520
Downstream: YES1 activates (+) FYN. Extracted automatically from Kegg XML filespath:hsa04520
Downstream: YES1 activates (+) FER. Extracted automatically from Kegg XML filespath:hsa04520
Interacts with: PDCD6IP [PMID 15557335]; CDKN1B (Y2H) [PMID 17145710]; ITGB4 [PMID 11684709]; ADAM15 [PMID 16374509]; SPRR2A [PMID 18155796]; KIT [PMID 11071635]; EGFR (Y2H) [PMID 17145710]; PAK2 [PMID 16374509]; NHERF1 [PMID 10562288]; ZNF512B (Y2H) [PMID 15231748]